A drug

## Properties
- Formula: C21H18F3N3O3. HCl
- Exact mass: 453.1067
- Mol weight: 453.84

## Efficacy
- Antibacterial, Nucleic acid biosynthesis inhibitor

## Targets
- DNA gyrase
- topoisomerase IV

## Class
- Antibacterial
- DG01550  Quinolone
- DG01549  Fluoroquinolone

Name of this drug: Temafloxacin hydrochloride (JAN/USAN)
KEGG drug D02469
Also called: Omniflox (TN)

## Classification
- Anatomical Therapeutic Chemical (ATC) classification > J ANTIINFECTIVES FOR SYSTEMIC USE > J01 ANTIBACTERIALS FOR SYSTEMIC USE > J01M QUINOLONE ANTIBACTERIALS > J01MA Fluoroquinolones > J01MA05 Temafloxacin
- Drug groups > Antibacterial > DG01550  Quinolone > DG01549  Fluoroquinolone
- Antimicrobials > Antibacterials > Nucleic acid synthesis inhibitor > Fluoroquinolone
- Antimicrobials abbreviations > Antibacterials > Nucleic acid synthesis inhibitor > Fluoroquinolone

## Comment
- ATC code: J01MA05

## Cross-references
- CAS: 105784-61-0
- PubChem: 7849525
- LigandBox: D02469
